Class: enzyme

Members:
- LIM domain kinase 1: LIMK1 (LIM domain kinase 1)
- LIM domain kinase 2: LIMK2 (LIM domain kinase 2)

Target family: LIMK subfamily